# Bupivacaine Action Pathway (SMP0000393, PW000399)

Organism: Homo sapiens
Category: Metabolite Pathway / Drug Action

## Summary
Bupivacaine exerts its local anaesthetic effect by blocking voltage-gated sodium channels in peripheral neurons. Bupivacaine diffuses across the neuronal plasma membrane in its uncharged base form. Once inside the cytoplasm, it is protonated and this protonated form enters and blocks the pore of the voltage-gated sodium channel from the cytoplasmic side. For this to happen, the sodium channel must first become active so that so that gating mechanism is in the open state. Therefore bupivacaine preferentially inhibits neurons that are actively firing.

## Reactions
1. Transport: Potassium [Cytoplasm] => Potassium [Extracellular Space]; transporter: Nicotinic Acetylcholine Receptor (CHRNB2, CHRNA4), Voltage Gated Potassium Channel (KCND2, KCNIP2)
2. Transport: Sodium [Extracellular Space] => Sodium [Cytoplasm]; transporter: Sodium channel (SCN10A, SCN1B), Nicotinic Acetylcholine Receptor (CHRNB2, CHRNA4)
3. Transport: Calcium [Extracellular Space] => Calcium [Cytoplasm]; transporter: L type Calcium channel (CACNA2D2, CACNB1, CACNA1A), Nicotinic Acetylcholine Receptor (CHRNB2, CHRNA4), Glutamate receptor ionotropic (GRIN3A, GRIN2A, GRIN1)
4. Transport: Norepinephrine => Norepinephrine [Extracellular Space]
5. Transport: Sodium [Extracellular Space] + Norepinephrine [Extracellular Space] => Norepinephrine + Sodium; transporter: Sodium-dependent noradrenaline transporter (SLC6A2)
6. Transport: Serotonin => Serotonin [Extracellular Space]
7. Transport: Sodium [Extracellular Space] + Serotonin [Extracellular Space] => Serotonin + Sodium; transporter: Sodium-dependent serotonin transporter (SLC6A4)
8. Transport: Sodium [Extracellular Space] + Dopamine [Extracellular Space] => Dopamine + Sodium; transporter: Sodium-dependent dopamine transporter (SLC6A3)
9. Transport: Dopamine => Dopamine [Extracellular Space]
10. Adenosine triphosphate [Neuron, Cytoplasm] + Water [Neuron, Cytoplasm] + 3 Sodium [Neuron, Cytoplasm] + 2 Potassium [Neuron, Extracellular Space] => Adenosine diphosphate [Neuron, Cytoplasm] + Phosphate [Neuron, Cytoplasm] + 3 Sodium [Neuron, Extracellular Space] + 2 Potassium [Neuron, Cytoplasm]; enzyme: Sodium/potassium ATPase (ATP1A3, ATP1A2, FXYD2, ATP1B3, ATP1A4, ATP1B2, ATP1B1, ATP1A1) in Cell Membrane; EC 3.6.3.9
11. Pro-opiomelanocortin (POMC) => Beta-endorphin (POMC); enzyme: Neuroendocrine convertase 2 (PCSK2); EC 3.4.21.94
12. Transport: Beta-endorphin (POMC) => Beta-endorphin (POMC) [Extracellular Space]

## Regulation
Activation (+): Norepinephrine activation of Alpha-1A adrenergic receptor; Alpha-1A adrenergic receptor (ADRA1A) [Cell Membrane]; Norepinephrine [Extracellular Space]
Activation (+): Dopamine activation of dopamine receptor; Dopamine [Extracellular Space]; D(1A) dopamine receptor (DRD1) [Cell Membrane]
Inhibition (-): Bupivacaine; Sodium channel (SCN1B, SCN10A) [Cell Membrane]; Bupivacaine inhibition of Sodium Channel
Activation (+): Beta-Endorphin activation of Mu-Type Receptor; Beta-endorphin (POMC) [Extracellular Space]; Mu-type opioid receptor (OPRM1) [Cell Membrane]
Activation (+): Serotonin activate of 5-hydroxytryptamine receptor 1A; 5-hydroxytryptamine receptor 1A (HTR1A) [Cell Membrane]; Serotonin [Extracellular Space]

## Linked pathways
Beta-Endorphin activation of Mu-Type Receptor; Serotonin activate of 5-hydroxytryptamine receptor 1A; Norepinephrine activation of Alpha-1A adrenergic receptor; Dopamine activation of dopamine receptor; Bupivacaine inhibition of Sodium Channel

## Proteins
Sodium/potassium-transporting ATPase subunit alpha-3 (ATP1A3, P13637); Alpha-1A adrenergic receptor (ADRA1A, P35348); Glutamate [NMDA] receptor subunit 3A (GRIN3A, Q8TCU5); Sodium channel subunit beta-1 (SCN1B, Q07699); ATPase, (Na+)/K+ transporting, beta 4 polypeptide (B7ZKV8); Beta-endorphin (POMC, P01203); Sodium channel protein type 10 subunit alpha (SCN10A, Q9Y5Y9); Sodium/potassium-transporting ATPase subunit gamma (FXYD2, P54710); Sodium/potassium-transporting ATPase subunit beta-3 (ATP1B3, P54709); Sodium-dependent noradrenaline transporter (SLC6A2, P23975); Neuroendocrine convertase 2 (PCSK2, P16519); Neuronal acetylcholine receptor subunit alpha-4 (CHRNA4, P43681); Pro-opiomelanocortin (POMC, P01189); D(1A) dopamine receptor (DRD1, P21728); Neuronal acetylcholine receptor subunit beta-2 (CHRNB2, P17787); Sodium-dependent serotonin transporter (SLC6A4, P31645); Sodium/potassium-transporting ATPase subunit beta-1 (ATP1B1, P05026); Sodium/potassium-transporting ATPase subunit beta-2 (ATP1B2, P14415); Sodium/potassium-transporting ATPase subunit alpha-4 (ATP1A4, Q13733); Sodium/potassium-transporting ATPase subunit alpha-1 (ATP1A1, P05023); Voltage-dependent calcium channel subunit alpha-2/delta-2 (CACNA2D2, Q9NY47); Sodium-dependent dopamine transporter (SLC6A3, Q01959); Voltage-dependent P/Q-type calcium channel subunit alpha-1A (CACNA1A, O00555); Mu-type opioid receptor (OPRM1, P35372); Glutamate [NMDA] receptor subunit zeta-1 (GRIN1, Q05586); 5-hydroxytryptamine receptor 1A (HTR1A, P08908); Voltage-dependent L-type calcium channel subunit beta-1 (CACNB1, Q02641); Kv channel-interacting protein 2 (KCNIP2, Q9NS61); Glutamate [NMDA] receptor subunit epsilon-1 (GRIN2A, Q12879); Potassium voltage-gated channel subfamily D member 2 (KCND2, Q9NZV8); Sodium/potassium-transporting ATPase subunit alpha-2 (ATP1A2, P50993)

## Metabolites
Adenosine diphosphate; Adenosine triphosphate; Bupivacaine; Calcium; Dopamine; Norepinephrine; Phosphate; Potassium; Serotonin; Sodium; Water

## References
PMID 19465198, PMID 8646465, PMID 9839820, PMID 16641997, PMID 21248752, PMID 7851891, PMID 19710327, PMID 29992740, PMID 11176968, PMID 10049321, PMID 8898206, PMID 1385409, PMID 1309651, PMID 7916667, PMID 9880589, PMID 10766861, PMID 10762351, PMID 9843794